MNXR206455: reaction in the MetaNetX namespace

Reaction: Phosphatidylcholine (MNXM1564056) + L-serine (MNXM737787) = 1-propionyl-2-butanoyl-sn-glycero-3-phospho-L-serine (MNXM732661) + choline (MNXM90)
Not balanced or not checked.

The same reaction in each source database:
- VMH PSSA1_hs: L-serine + Phosphatidylcholine => Choline + phosphatidylserine
